Organism: Homo sapiens

Receptors in cell-cell communication lists:
LRP5 (Low-density lipoprotein receptor-related protein 5): listed by CellPhoneDB (via LIANA), LIANA consensus, NicheNet v2
FGFR1 (Fibroblast growth factor receptor 1): listed by ConnectomeDB2025; PMID 33975953
FGFR2 (Fibroblast growth factor receptor 2): listed by ConnectomeDB2025; PMID 33975953
FGFR3 (Fibroblast growth factor receptor 3): listed by ConnectomeDB2025; PMID 33975953
FGFR4 (Fibroblast growth factor receptor 4): listed by ConnectomeDB2025; PMID 33975953

Ligand: FAM3B
Protein name: Protein FAM3B